Butyrylthiocholine
Rattus norvegicus, Comparative Toxicogenomics Database, MeSH D002092

Interactions in context:
- BCHE protein results in increased hydrolysis of Butyrylthiocholine (PMID 22407886)
